Serotonin
Aplysia kurodai, Comparative Toxicogenomics Database, MeSH D012701

Serotonin results in decreased expression of mRNA:
- DDX39B (PMID 23056638)

Serotonin results in increased expression of mRNA:
- EIF3E (PMID 23056638)
